shtn1 (ZFIN:ZDB-GENE-121127-1)
GO-CAM causal activity model. Organism: Danio rerio.

Annotated activities:
- shtn1 acts causally upstream of or within posterior lateral line neuromast primordium migration [PMID 31434971]